Organism: Bacillus subtilis 168
Source: SubtiWiki functional category

Genes and their functions:
- abbA (BSU_14120): inhibition of abrB
   product: anti-repressor
   reaction: inhibition of AbrB activity [PMID 18840696]
- crh (BSU_34740): control of carbon flux
   product: carbon-flux regulating HPr
   modification: phosphorylation on Ser46 by hprK [PMID 9237995, 21992469, 22092971]
- cysK (BSU_00730): biosynthesis of cysteine, control of cymR activity
   product: cysteine synthase
   EC: 2.5.1.47
   reaction: O(3)-acetyl-L-serine + H2S => L-cysteine + acetate (according to UniProt)
   cofactors: PLP (according to Swiss-Prot)
   localization: cytoplasm (according to UniProt)
- fpa (BSU_14840): control of iron homeostasis
   product: fur protein antirepressor
   reaction: binds Fe(II) [PMID 39440976]; binds fur in the absence of iron to inhibit its DNA-binding activity and to induce genes of the Fur regulon for the Acquisition of iron [PMID 39251624]
   essential: yes
- glnA (BSU_17460): glutamine biosynthesis, control of tnrA and glnR activity
   product: glutamine synthetase, trigger enzyme
   EC: 6.3.1.2
   reaction: ATP + L-glutamate + NH4+ => ADP + H+ + L-glutamine + phosphate (according to UniProt)
   cofactors: Mg2+
   effectors: feedback inhibition by glutamine, glutamine binds the entrance site for glutamate; activity is inhibited upon interaction with tnrA [PMID 23535029]
   kinetics: K(M) for: Glu: 27 mM, ATP: 2.4 mM, ammonium: 0.18 mM; v(max): 3.7 mol/min/mg
   modification: phosphorylated on ser/ thr/ tyr [PMID 16493705]; in vitro phosphorylated by prkC on Thr-26, Thr-147, Ser-207, and Thr-286 [PMID 20389117]
   localization: cytoplasm (according to Swiss-Prot)
- gudB (BSU_22960): glutamate utilization, control of gltC activity
   product: glutamate dehydrogenase, trigger enzyme
   EC: 1.4.1.2
   reaction: H2O + L-glutamate + NAD+ => 2-oxoglutarate + H+ + NADH + NH4+ (according to UniProt)
   cofactors: NAD+/NADH + H+
   effectors: gudB activity is inhibited by binding of gltA-gltB at low glutamate concentrations to prevent a futile cycle of glutamate synthesis and degradation [PMID 34931064]
   modification: phosphorylated on Arg-56, Arg-83, and Arg-421 and/or Arg-423 [PMID 22517742]
- hprK (BSU_35000): carbon catabolite repression,phosphorylation of HPr and crh proteins at Ser46
   product: HPr kinase/ phosphorylase
   reaction: HPr + ATP => HPr-S46-P + ADP + H+ (according to UniProt); HPr-S46-P + H+ + phosphate => HPr + diphosphate (according to UniProt)
- hprT (BSU_00680): purine salvage and interconversion, control of ftsH expression
   product: hypoxanthine phosphoribosyltransferase
   EC: 2.4.2.8
   reaction: diphosphate + IMP => 5-phospho-α-D-ribose 1-diphosphate + hypoxanthine (according to UniProt); diphosphate + GMP => 5-phospho-α-D-ribose 1-diphosphate + guanine (according to UniProt)
   effectors: inhibition of enzymatic activity by (p)ppGpp during the ´stringent response´, (p)ppGpp binds to the acive site of the enzyme and prevents the conversion of the apo-tetramer to the active dimer [PMID 31552824, 22981860]
   kinetics: KM (PRPP): 166 µM [PMID 31552824]; KI (pppGpp): 1.7 µM [PMID 31552824]
   localization: cytoplasm (according to UniProt)
- immA (BSU_04810): control of immR activity
   product: site-specific protease
- mcsA (BSU_00840): control of ctsR activity
   product: activator of mcsB kinase activity
   reaction: binding to and activation of mcsB arginine kinase activity [PMID 38625935, 39232187]
   modification: phosphorylated on Arg-169 [PMID 22517742]
- mcsB (BSU_00850): control of ctsR activity
   product: protein arginine kinase
   reaction: phosphorylates and thereby targets non-functional ctsR for degradation by clpP/clpC [PMID 20852588]; phosphorylates and thereby targets mgsR for degradation by clpP/clpX [PMID 32477307]; forms a gated kinase chamber to mark aberrant bacterial proteins for degradation by clpC-clpP [PMID 34328418]; ATP + L-arginyl-[protein] => ADP + H+ + Nω-phospho-L-arginyl-[protein] (according to UniProt)
   modification: autophosphorylation on specific arginine residues [PMID 20852588, 21622759], dephosphorylation by ywlE [PMID 20852588, 21622759]; autophosphorylation stimulates mcsB activity as adaptor protein for clpC [PMID 21622759]
   localization: cytoplasm (according to UniProt)
- nrgB (BSU_36520): regulation of ammonium uptake
   product: nitrogen-regulated PII protein
   localization: cell membrane, via nrgA [PMID 14600241]
- phrI (BSU_05020): control of the transfer of the mobile genetic element ICEBs1
   product: phosphatase (RapI) regulator
   reaction: binds rapI and inhibits its activity, this results in contiuned repression of the genes for the transfer of the mobile genetic element ICEBs1 by immR [PMID 17511812]
- ptsH (BSU_13900): PTS-dependent sugar transport and carbon catabolite repression
   product: histidine-containing phosphocarrier protein HPr of the PTS
   EC: 2.7.11.-
   modification: transient phosphorylation by Enzyme I of the PTS on His-15; regulatory phosphorylation on Ser-46 by hprK [PMID 2507315]; an extensive study on in vivo HPr phosphorylation can be found in Singh et al. (2008) [PMID 18757537]; weak phosphorylation on Ser-12 [PMID 17218307]; in vitro phosphorylated by prkC on Ser-12 [PMID 20389117]
- rapI (BSU_05010): control of transfer of the mobile genetic element ICEBs1
   product: response regulator aspartate phosphatase
   reaction: binds ImmR and inhibits its activity, this results in induction of the genes for the transfer of the mobile genetic element ICEBs1 [PMID 17511812]
   effectors: binding of phrI indicates that neighbour cells do already contain the genetic element ICEBs1, this results in inactivation of RapI [PMID 17511812]
- ricA (BSU_17020): control of RNase Y activity, see Targets of the Y complex
   product: subunit of the regulatory iron-sulfur containing ricA-ricF-ricT complex
   reaction: the ricA-ricF-ricT complex acts as specificity factor for RNase Y-dependent processing of polycistronic mRNAs, see Targets of the Y complex [PMID 29794222]; the ricA-ricF-ricT complex stimulates spo0A phosphorylation in the phosphorelay [PMID 27501195]
   cofactors: one 4Fe-4S cluster (contributes to the co-ordination of the cluster (with ricF and ricT)) [PMID 31530674]
   localization: cytoplasm [PMID 35326384, 27501195]
- ricF (BSU_14990): control of RNase Y activity, see Targets of the Y complex
   product: subunit of the regulatory iron-sulfur containing ricA-ricF-ricT complex
   reaction: the ricA-ricF-ricT complex acts as specificity factor for RNase Y-dependent processing of polycistronic mRNAs, see Targets of the Y complex [PMID 29794222]; the ricA-ricF-ricT complex stimulates spo0A phosphorylation in the phosphorelay [PMID 27501195]
   cofactors: one 4Fe-4S cluster (contributes to the co-ordination of the cluster (with ricA and ricT)) [PMID 31530674]
   localization: cytoplasm [PMID 35326384, 27501195]
- rocG (BSU_37790): arginine utilization, controls the activity of gltC
   product: glutamate dehydrogenase
   EC: 1.4.1.2
   reaction: H2O + L-glutamate + NAD+ => 2-oxoglutarate + H+ + NADH + NH4+ (according to UniProt); controls the activity of the gltC transcription activator [PMID 17608797]
   cofactors: NAD+/NADH + H+
   kinetics: KM [glutamate] = 2.9 mM, KM [ammonium] = 18 mM [PMID 20630473]
- rtpA (BSU_02530): regulation of tryptophan biosynthesis
   product: anti-TRAP
   cofactors: Zn2+ [PMID 39035014]
   localization: cytoplasm (according to Swiss-Prot)
- salA (BSU_01540): control of alkaline protease expression
   product: MRP family regulator
   reaction: transcription repression of scoC expression 26094643
   modification: ptkA-dependent phosphorylation at Tyr-327 results in better binding of the target promoter [PMID 26094643]
- sinI (BSU_24600): control of biofilm formation
   product: antagonist of sinR
- slrA (BSU_38229): control of motility and biofilm formation
   product: antagonist of sinR and slrR
   reaction: binding of sinR resulting in induction of sinR-repressed genes and operons [PMID 19788541]
   effectors: slrR inhibits activity of slrA (i. e. binding to sinR) [PMID 19788541]
- tilS (BSU_00670): tRNA modification, control of ftsH expression
   product: tRNAIle-lysidine synthetase
   EC: 6.3.4.19
   reaction: modifies C34 at the wobble position of tRNA2Ile to lysidine; ATP + cytidine34 in tRNAIle2 + L-lysine => AMP + diphosphate + H+ + lysidine34 in tRNAIle2 (according to UniProt)
   localization: Cytoplasm (Homogeneous) [PMID 16479537]
   essential: yes
- yqfL (BSU_25240): inhibits ccpN activity
   product: modulator of ccpN activity
   EC: 2.7.-.-
   reaction: negative effector of ccpN activity [PMID 15720552]; ADP + Nτ-phospho-L-histidyl/L-threonyl-[pyruvate, phosphate dikinase] => AMP + H+ + Nτ-phospho-L-histidyl/O-phospho-L-threonyl-[pyruvate, phosphate dikinase] (according to UniProt); H+ + Nτ-phospho-L-histidyl/O-phospho-L-threonyl-[pyruvate, phosphate dikinase] + phosphate => diphosphate + Nτ-phospho-L-histidyl/L-threonyl-[pyruvate, phosphate dikinase] (according to UniProt)

This is the category Control of transcription factor (other than two-component system)

Parent categories: Information processing > Regulation of gene expression > Transcription factors and their control
